Protein: Ibsp (integrin-binding sialoprotein)
Species: Rattus norvegicus
Database: PhosphoSitePlus regulatory sites
Protein type: Cell adhesion; Motility/polarity/chemotaxis; Secreted; Secreted, signal peptide
UniProt: P13839

Modified sites with a known effect (1):
- S153 phosphorylation: KAPKMKEsDEEEEEE | domain BSP_II | function: activity, induced | note: important for hydroxyapatite (HA) nucleation | PMID 20377527
